MetaCyc pathway: superpathway of sulfide oxidation (phototrophic sulfur bacteria)

13 reactions in ModelSEED biochemistry, ordered through shared intermediates.

1. rxn20673 | sulfide:quinone oxidoreductase | H+ + H2S + ETR-Quinones <=> S + ETR-Quinols | EC 1.8.5.4
2. rxn00379 | ATP:sulfate adenylyltransferase | PPi + APS => ATP + Sulfate + H+ | EC 2.7.7.4; dG'0 -11.3 +/- 0.5 kcal/mol (openTECR)
3. rxn19074 | adenylyl-sulfate reductase | AMP + 2 H+ + Sulfite + Acceptor <=> APS + Donor-H2 | EC 1.8.99.2
4. rxn22235 | RXN-11924.c | DsrC-disulfide-form <=> DsrC-sulfur-carrier-proteins
5. rxn22253 | RXN-11942.c | DsrC-sulfur-carrier-proteins + DsrEFH-Persulfides <=> DsrC-persulfides + DsrEFH-Complexes
6. rxn22252 | RXN-11941.c | DsrEFH-Complexes + Perthiols <=> DsrEFH-Persulfides + Thiols
7. rxn22251 | RXN-11940.c | Thiols <=> Perthiols
8. rxn48102 | unnamed reaction | L-Cysteine-Desulfurases + Perthiols <=> C15812 + Thiols
9. rxn46269 | unnamed reaction | C15812 + DsrC-L-Cysteine <=> DsrC-persulfides + L-Cysteine-Desulfurases
10. rxn45719 | unnamed reaction | 3 H2O + 3 Acceptor + DsrC-persulfides <=> H+ + 3 Donor-H2 + DsrC-L-cysteine-S-sulfate
11. rxn47227 | unnamed reaction | DsrC-L-cysteine-S-sulfate <=> H+ + Sulfite + DsrC-disulfide-form
12. rxn44357 | unnamed reaction | H2O + Sulfite + Menaquinones <=> Sulfate + H+ + Menaquinols | EC 1.8.5.6
13. rxn46634 | unnamed reaction | Donor-H2 + DsrC-disulfide-form <=> Acceptor + DsrC-L-Cysteine

Classes: Sulfide Oxidation; Sulfur Compound Metabolism; Inorganic Nutrient Metabolism; Degradation/Utilization/Assimilation

Contains: sulfide oxidation I (sulfide-quinone reductase); sulfite oxidation III; sulfite oxidation V (SoeABC); sulfur oxidation IV (intracellular sulfur)